# acyl carrier protein phosphodiesterase
KEGG ortholog K08682
Symbol: acpH
EC: 3.1.4.14

## Reactions catalysed
- Acyl-carrier protein + H2O <=> Pantetheine 4'-phosphate + Apo-[acyl-carrier protein] (R01623)

## Pathways
- Pantothenate and CoA biosynthesis (map00770)
- Metabolic pathways (map01100)

## Functional classification
- Enzymes > 3. Hydrolases > 3.1  Acting on ester bonds > 3.1.4  Phosphoric-diester hydrolases > 3.1.4.14  [acyl-carrier-protein] phosphodiesterase

## Genes in model organisms
- Escherichia coli K-12 MG1655: acpH
- Pseudomonas aeruginosa PAO1: PA4353

## Cross-references
- COG: COG3124
- GO: 0008770

## References
- Thomas J and Cronan JE. The enigmatic acyl carrier protein phosphodiesterase of Escherichia coli: genetic and enzymological characterization. J Biol Chem 280:34675-83 (2005) doi:10.1074/jbc.M505736200
